Globoside GalGalGb3Cer
======================

SwissLipids class SLM:000758303.
Synonyms: alpha-D-Gal-(1->3)-alpha-D-Gal-(1->3)-alpha-D-Gal-(1->4)-beta-D-Gal-(1->4)-beta-D-Glc-(1<->1')-Cer
Parent class: Globoside
Formula: C34H57NO28R2
SMILES: [C@@H]1([C@@H]([C@H]([C@@H]([C@H](O1)CO)O[C@H]2[C@@H]([C@H]([C@H]([C@H](O2)CO)O[C@@H]3[C@@H]([C@H]([C@H]([C@H](O3)CO)O)O[C@@H]4[C@@H]([C@H]([C@H]([C@H](O4)CO)O)O[C@@H]5[C@@H]([C@H]([C@H]([C@H](O5)CO)O)O)O)O)O)O)O)O)O)OC[C@@H]([C@@H](*)O)NC(=O)*
ChEBI: CHEBI:140746
Subclasses: Globoside GalGalGb3Cer (d18:0); Globoside GalGalGb3Cer (d18:1(4E)); Globoside GalGalGb3Cer (t18:0)